Equation: DIBOA beta-D-glucoside + H2O = DIBOA + D-glucose
Left side:
- DIBOA beta-D-glucoside [DIBOA β-D-glucoside]: CHEBI:63670; formula C14H17NO9, charge 0; SMILES O=C1[C@@H](O[C@@H]2O[C@H](CO)[C@@H](O)[C@H](O)[C@H]2O)Oc2ccccc2N1O
- H2O [water]: CHEBI:15377; formula H2O, charge 0; SMILES O
Right side:
- DIBOA: CHEBI:63558; formula C8H7NO4, charge 0; SMILES O=C1C(O)Oc2ccccc2N1O
- D-glucose [D-glucopyranose]: CHEBI:4167; formula C6H12O6, charge 0; SMILES OC[C@H]1OC(O)[C@H](O)[C@@H](O)[C@@H]1O
Reaction SMILES (left to right): O=C1[C@@H](O[C@@H]2O[C@H](CO)[C@@H](O)[C@H](O)[C@H]2O)OC2=CC=CC=C2N1O.[H]O[H]>>O=C1C(O)OC2=CC=CC=C2N1O.OC[C@H]1OC(O)[C@H](O)[C@@H](O)[C@@H]1O
Status: approved, chemically balanced.

Enzymes curated in Swiss-Prot (7 proteins, 3 organisms):
- Secale cereale (Rye): (Q9FYS3; experimental; PMID:10773341)
- Triticum aestivum (Wheat): GLU1D (D5MTF8; experimental; PMID:10750901, PMID:21875895); GLU1C (Q1XH04; experimental; PMID:10750901, PMID:16751439); GLU1B (Q1XH05; experimental; PMID:10750901, PMID:16751439); GLU1A (Q1XIR9; experimental; PMID:10750901, PMID:16751439)
- Zea mays (Maize): GLU1 (P49235; experimental; PMID:10099619); GLU2 (Q41761; experimental; PMID:10099619)

Literature: PMID:11106394, PMID:10773341, PMID:10099619, PMID:10750901, PMID:21421370, PMID:16751439

Enzyme classification: EC 3.2.1.182, 4-hydroxy-7-methoxy-3-oxo-3,4-dihydro-2H-1,4-benzoxazin-2-yl glucoside beta-D-glucosidase
Cross-references: MetaCyc RXN-13137
Rhea entry RHEA:33979.
